Vx-11e
Homo sapiens, Comparative Toxicogenomics Database, MeSH C000708907

Vx-11e results in increased phosphorylation of protein:
- AKT1 (PMID 27634878)

Interactions in context:
- Vx-11e inhibits the reaction [2-(1H-indazol-4-yl)-6-(4-methanesulfonylpiperazin-1-ylmethyl)-4-morpholin-4-ylthieno(3,2-d)pyrimidine results in decreased phosphorylation of AKT1 protein] (PMID 27634878)
